MNXR95487: Transport into the mitochondria (carnitine)

Reaction: (7Z,10Z,13Z,16Z)-docosatetraenoylcarnitine (MNXM8255) [side 1] = (7Z,10Z,13Z,16Z)-docosatetraenoylcarnitine (MNXM8255) [side 2]
Mass and charge balanced. Transport between compartments.
Compounds:
- (7Z,10Z,13Z,16Z)-docosatetraenoylcarnitine (MNXM8255; chebi:73122), C29H49NO4, charge 0, SMILES CCCCC/C=C\C/C=C\C/C=C\C/C=C\CCCCCC(=O)OC(CC(=O)[O-])C[N+](C)(C)C

The same reaction in each source database:
- BiGG ADRNCRNt (Transport into the mitochondria (carnitine)): Adrenyl carnitine [mitochondrion] = Adrenyl carnitine [cytosol]
